Organism: Homo sapiens

Regulation collected from pathway and interaction resources:
LAG3 (Lymphocyte activation gene 3 protein) inhibits [this complex] [SIGNOR; PMID 35413245]

Target: CHEBI:166824+CHEBI:53000+HLA-DMA+HLA-DRB3
Identifier: complex of CHEBI:166824_CHEBI:53000_P28067_P79483